IL-23-IL-17 immune axis: Discovery, Mechanistic Understanding, and Clinical Testing
PMC4281037

Automatic matches of the figure's words to Homo sapiens gene names (unchecked): IL17RC, TBK1, TRAF2, TRAF5, TRAF6, TRAF3, TRAF4, USP25, GSK3B, TAB3, TAB2
